Pathway figure: HGF/MET pathway activation according to [141]
Paper: Targeted Therapies Modulating Mesenchymal–Epithelial Transition-Linked Oncogenic Signaling in the Tumor Microenvironment: Comparative Profiling of Capmatinib, Bemcentinib, and Galunisertib. Piotr Kawczak, et al. J Clin Med. 2025 Oct;14(19). PMC12525067, F3
Text mining of the figure suggests these Homo sapiens genes: HGF, SRC, GRB2, GAB1, STAT3

Caption: HGF/MET pathway activation according to [141]. When hepatocyte growth factor (HGF) binds to the MET receptor, it triggers structural alterations that promote receptor dimerization and mutual phosphorylation of tyrosine residues within MET’s kinase domain, as well as phosphorylation of tyrosines in the C-terminal region. These phosphorylated sites serve as anchoring points for various adaptor proteins and kinase effectors. Activation of MET subsequently initiates downstream signaling cascades, including the MAPK, PI3K/AKT, and STAT3 pathways, which are involved in regulating cell growth, survival, movement, and invasive behavior in a MET-dependent manner. The MAPK pathway is a signaling cascade that regulates cell growth and survival. It is triggered by receptor activation and proceeds through sequential activation of RAS, RAF, MEK, and ERK. The PI3K/AKT pathway controls cell survival and metabolism. Activation of PI3K leads to the formation of PIP3, which activates AKT, promoting anti-apoptotic and growth signals. The STAT3 pathway regulates gene expression. STAT3 is phosphorylated, dimerizes, and translocates to the nucleus to activate genes involved in proliferation and survival. All abbreviations employed are defined in the text in the Abbreviations section
